RNA5SP366 (Homo sapiens): relations recorded in Comparative Toxicogenomics Database

RNA5SP366 is affected by sulforaphane [PMID 26833863].